Automatic matches of the figure's words to Homo sapiens gene names (unchecked): GCKR, HK1, PFKFB3, LSS, HK2, PIM1, F2, VCAM1, LDHA

Caption: Glucose metabolism reprogramming of VECs. Pulsatile shear stress (PS) activated AMPK, which can promote phosphorylation of the Ser-481 site of GCKR to inhibit the activity of HK1. The expression of HIF-1α was significantly upregulated after imposing LSS. HIF-1α stimulates GLUT1 and PFKFB3. Stimulated by hypoxia, GLUT1 expression is upregulated and it promotes reactive oxygen species (ROS)-driven HIF-1α accumulation. Furthermore, hypoxia leads to the expression of pyruvate dehydrogenase kinase (PDK), which can inhibit pyruvate dehydrogenase (PDH). Lactate dehydrogenase A (LDHA) can promote the conversion of pyruvate to lactate. In addition, the activated proline hydroxylase 3 (PHD3) binds to pyruvate kinase M2 (PKM2), which can also activate HIF-1α. High-glucose factors stimulate the expression of PFKFB3 and PKM2. In addition, hyperglycemia can induce cells to produce macromolecules and energy through glycolytic side pathways. The pentose phosphate pathway (PPP) and the polyol pathway (PP) are side branch pathways of glycolysis. G-6-P is suppressed to entry into the PPP under hyperglycemic conditions, which leads to reduced proliferation and migration of VECs. Glucose-6-phosphate dehydrogenase deficiency increases ROS. In addition, the PP is also activated under hyperglycemic conditions, glucose is converted to sorbitol by aldose reductase, and sorbitol can be converted to 3-deoxyglucosone, a precursor of advanced glycosylation end products (AGEs). AMPK, amp-activated protein kinase; GCKR, glucokinase regulator; HK1, hexokinase 1; HIF-1α, hypoxia-inducible factor-1α; GLUT1, glucose transporter 1; LSS, low shear stress; PFKFB3, phosphofructokinase-2/fructose-2,6-bisphosphatase 3; PFK1, phosphofructokinase 1; PEP, phosphoenolpyruvate; ADP, adenosine diphosphate; ATP, adenosine triphosphate; TCA, tricarboxylic acid; AKT, protein kinase B; PI3K, phosphatidylinositol3 kinase; PHD3, prolyl hydroxylase 3; VCAM-1, vascular cell adhesion molecule 1; VECs, vascular endothelial cells
Paper: Glucose Metabolism Reprogramming of Vascular Endothelial Cells and Its Implication in Development of Atherosclerosis. Shiwen Luo, et al. Rev Cardiovasc Med. 2024 Nov;25(11). PMC11607510, F3
Pathway figure: Glucose metabolism reprogramming of VECs
